Pathway figure: LncRNAs sponge microRNAs and then regulate radiosensitivity through different signaling pathways
Paper: The function of LncRNAs and their role in the prediction, diagnosis, and prognosis of lung cancer. Yu Chen, et al. Clin Transl Med. 2021 Apr;11(4):e367. PMC8021541, F2
Automatic matches of the figure's words to Homo sapiens gene names (unchecked): EGFR, PVT1, SBF2-AS1, FAM201A, MBNL3, PTEN, CARM1, NEAT1, HOXA10, MMP2, MMP9, CDH2
Automatic matches of the figure's words to Mus musculus gene names (unchecked): Egfr, Pvt1, Mbnl3, Pten, Carm1, Neat1, Hoxa10, Mmp2, Mmp9, Cdh2

Caption: LncRNAs sponge microRNAs and then regulate radiosensitivity through different signaling pathways. P: phosphorylated. ①②③④⑦ LncRNAs regulate apoptosis‐mediated radiosensitivity. Specifically, ①②③⑦ lncRNAs affect radiosensitivity by regulating the intrinsic pathway of apoptosis, Hippo, and PI3K/AKT signaling pathways. ⑤ LncRNAs regulate autophagy‐mediated radiosensitivity through HIF‐1α signaling pathway. ①⑥⑦⑧ lncRNAs also regulate EMT‐mediated radiosensitivity via targeting EMT markers and matrix metalloproteinases (MMPs). (Note: The lncRNA‐miRNA complex is regarded as a whole, and the arrows emitted by the complex in the figure represent that the complex promotes the expression of miRNA target genes)
